Optn: innate immunity interactions
Curated in InnateDB. Organism: Mus musculus.

Optn interacts with Tbk1 (physical association). coimmunoprecipitation, macrophage, ascites, PMID 20174559; affinity chromatography technology, PMID 21862579
Optn interacts with Tnfrsf1a (physical association). coimmunoprecipitation, embryonic fibroblast cell line, PMID 17702576
Optn physically interacts with Ripk1 (physical interaction). coimmunoprecipitation, embryonic fibroblast cell line, PMID 17702576